MNXR146084: Pimeloyl-[ACP] methyl ester esterase

Reaction: Pimeloyl-[acyl-carrier protein] methyl ester + H2O = 6-carboxyhexanoyl-CoA + methanol
Not balanced or not checked.
Compounds:
- Pimeloyl-[acyl-carrier protein] methyl ester (MNXM727683; biggM:pmeACP)
- H2O (WATER; mnx:WATER), H2O, charge 0, SMILES [H]O[H]
- 6-carboxyhexanoyl-CoA (MNXM727687; chebi:57360), C28H41N7O19P3S, charge -5, SMILES CC(C)(COP(=O)([O-])OP(=O)([O-])OC[C@H]1O[C@@H](N2C=NC3=C2N=CN=C3N)[C@H](O)[C@@H]1OP(=O)([O-])[O-])[C@@H](O)C(=O)NCCC(=O)NCCSC(=O)CCCCCC(=O)[O-]
- methanol (MNXM729799; chebi:17790), CH4O, charge 0, SMILES [H]OC([H])([H])[H]
EC numbers: 3.1.1.85 (pimeloyl-[acyl-carrier protein] methyl ester esterase)

The same reaction in each source database:
- BiGG PMEACPE (Pimeloyl-[ACP] methyl ester esterase): Methanol + Pimeloyl-[acyl-carrier protein] = H2O H2O + Pimeloyl-[acyl-carrier protein] methyl ester
